MNXR168694: reaction in the MetaNetX namespace

Reaction: N-octadecanoyl-1,2-di-(9Z-octadecenoyl)-sn-glycero-3-phosphoethanolamine + H2O = H(+) + 1,2-di-(9Z-octadecenoyl)-sn-glycero-3-phosphate + N-octadecanoyl ethanolamine
Mass and charge balanced.
Compounds:
- N-octadecanoyl-1,2-di-(9Z-octadecenoyl)-sn-glycero-3-phosphoethanolamine (MNXM146743; chebi:85292), C59H111NO9P, charge -1, SMILES CCCCCCCC/C=C\CCCCCCCC(=O)OC[C@H](COP(=O)([O-])OCCNC(=O)CCCCCCCCCCCCCCCCC)OC(=O)CCCCCCC/C=C\CCCCCCCC
- H2O (WATER; mnx:WATER), H2O, charge 0, SMILES [H]O[H]
- H(+) (MNXM1; mnx:PROTON), H, charge 1, SMILES [H+]
- 1,2-di-(9Z-octadecenoyl)-sn-glycero-3-phosphate (MNXM737147; chebi:74546), C39H71O8P, charge -2, SMILES CCCCCCCC/C=C\CCCCCCCC(=O)OC[C@H](COP(=O)([O-])[O-])OC(=O)CCCCCCC/C=C\CCCCCCCC
- N-octadecanoyl ethanolamine (MNXM82718; chebi:85299), C20H41NO2, charge 0, SMILES CCCCCCCCCCCCCCCCCC(=O)NCCO

The same reaction in each source database:
- Rhea 45536: N-octadecanoyl-1,2-di-(9Z-octadecenoyl)-sn-glycero-3-phosphoethanolamine + H2O = N-octadecanoyl ethanolamine + 1,2-di-(9Z-octadecenoyl)-sn-glycero-3-phosphate + H(+)
